5-phospho-alpha-D-ribose 1-diphosphate biosynthesis in Gallus gallus (Chicken)

Class: Metabolic intermediate biosynthesis

Sub-pathway: 5-phospho-alpha-D-ribose 1-diphosphate from D-ribose 5-phosphate (route I)
Step 1 of 1: Ribose-phosphate pyrophosphokinase 2, gene PRPS2, UniProt Q5ZI49, EC 2.7.6.1
  D-ribose 5-phosphate + ATP => 5-phospho-alpha-D-ribose 1-diphosphate + AMP + H(+) [RHEA:15609]
  Cofactors: Mg(2+)
  Regulation: Activated by magnesium. Activated by inorganic phosphate (Pi) that binds D-ribose 5-phosphate binding site. Inhibited by GDP. Feedback inhibition by purine nucleotides is less sensitive than inhibition by 2,3-diphosphoglycerate. ADP can regulate enzyme activity through competitive inhibition and allosteric inhibition by affecting the conformation of regulatory flexible (RF) loop. The ADP of allosteric site can interact with RF loop, leading to the regulation of ATP conformation in active site. Competitive inhibition of ADP by binding to the ATP active site in the hexamer where also binds magnesium. Thermal inactivation at 55 degrees Celsius.
  Evidence for the pathway: by similarity
